Biomass and maintenance functions in Escherichia coli str. K-12 substr. W3110
Subsystem of iY75_1357, a genome-scale metabolic model of Escherichia coli str. K-12 substr. W3110. It holds 4 reactions and 2 genes.

reaction | equation | compartment | EC | gene rule | PMID
BIOMASS_Ec_iJO1366_WT_53p95M: E. coli biomass objective function (iJO1366) - WT - with 53.95 GAM estimate | 0.000223 10-Formyltetrahydrofolate [cytosol] + 0.000223 2-Demethylmenaquinol 8 [cytosol] + 2.5e-05 [2Fe-2S] iron-sulfur cluster [cytosol] + 0.000248 [4Fe-4S] iron-sulfur cluster [cytosol] + 0.000223 5-Methyltetrahydrofolate [cytosol] + 0.000279 Acetyl-CoA [cytosol] + 0.000223 Adenosylcobalamin [cytosol] + 0.499149 L-Alanine [cytosol] + 0.000223 S-Adenosyl-L-methionine [cytosol] + 0.28742 L-Arginine [cytosol] + 0.234232 L-Asparagine [cytosol] + 0.234232 L-Aspartate [cytosol] + 54.12 ATP [cytosol] + 0.000116 Bis-molybdopterin guanine dinucleotide [cytosol] + 2e-06 Biotin [cytosol] + 0.004952 Calcium [cytosol] + 0.000223 Chorismate [cytosol] + 0.004952 Chloride [cytosol] + 0.002944 Cardiolipin (tetrahexadecanoyl, n-C16:0) [periplasm] + 0.00229 Cardiolipin (tetrahexadec-9-enoyl, n-C16:1) [periplasm] + 0.00118 Cardiolipin (tetraoctadec-11-enoyl, n-C18:1) [periplasm] + 0.000168 CoA [cytosol] + 2.4e-05 Co2+ [cytosol] + 0.008151 Core oligosaccharide lipid A [extracellular space] + 0.129799 CTP [cytosol] + 0.000674 Copper [cytosol] + 0.088988 L-Cysteine [cytosol] + 0.024805 DATP [cytosol] + 0.025612 DCTP [cytosol] + 0.025612 DGTP [cytosol] + 0.024805 DTTP [cytosol] + 0.000223 Enterochelin [cytosol] + 0.000223 FAD [cytosol] + 0.006388 Fe2+ [cytosol] + 0.007428 Iron (Fe3+) [cytosol] + 0.255712 L-Glutamine [cytosol] + 0.255712 L-Glutamate [cytosol] + 0.595297 Glycine [cytosol] + 0.154187 Glycogen [cytosol] + 0.000223 Reduced glutathione [cytosol] + 0.209121 GTP [cytosol] + 48.7529 H2O [cytosol] + 0.000223 Heme O [cytosol] + 0.092056 L-Histidine [cytosol] + 0.282306 L-Isoleucine [cytosol] + 0.18569 Potassium [cytosol] + 0.437778 L-Leucine [cytosol] + 3e-06 Lipoate (protein bound) [cytosol] + 0.333448 L-Lysine [cytosol] + 3.1e-05 Malonyl CoA [cytosol] + 0.149336 L-Methionine [cytosol] + 0.008253 Magnesium [cytosol] + 0.000223 5,10-Methylenetetrahydrofolate [cytosol] + 0.000658 Manganese [cytosol] + 7e-06 Molybdate [cytosol] + 7e-06 Molybdopterin cytosine dinucleotide [cytosol] + 7e-06 Molybdopterin guanine dinucleotide [cytosol] + 0.000223 Menaquinol 8 [cytosol] + 0.001345 Two linked disacharide tripeptide murein units (uncrosslinked, middle of chain) [periplasm] + 0.000605 Two disacharide linked murein units, tripeptide crosslinked tetrapeptide (A2pm->D-ala) (middle of chain) [periplasm] + 0.005381 Two linked disacharide tetrapeptide murein units (uncrosslinked, middle of chain) [periplasm] + 0.005448 Two disacharide linked murein units, tetrapeptide corsslinked tetrapeptide (A2pm->D-ala) (middle of chain) [periplasm] + 0.000673 Three disacharide linked murein units (tetrapeptide crosslinked tetrapeptide (A2pm->D-ala) & tetrapeptide corsslinked tetrapeptide (A2pm->D-ala)) (middle of chain) [periplasm] + 0.001787 NAD+ [cytosol] + 4.5e-05 NADH [cytosol] + 0.000112 NADP+ [cytosol] + 0.000335 NADPH [cytosol] + 0.012379 Ammonium [cytosol] + 0.000307 Nickel [cytosol] + 0.012366 Phosphatidylethanolamine (dihexadecanoyl, n-C16:0) [cytosol] + 0.031798 Phosphatidylethanolamine (dihexadecanoyl, n-C16:0) [periplasm] + 0.009618 Phosphatidylethanolamine (dihexadec-9enoyl, n-C16:1) [cytosol] + 0.024732 Phosphatidylethanolamine (dihexadec-9enoyl, n-C16:1) [periplasm] + 0.004957 Phosphatidylethanolamine (dioctadec-11-enoyl, n-C18:1) [cytosol] + 0.012747 Phosphatidylethanolamine (dioctadec-11-enoyl, n-C18:1) [periplasm] + 0.005707 Phosphatidylglycerol (dihexadecanoyl, n-C16:0) [cytosol] + 0.004892 Phosphatidylglycerol (dihexadecanoyl, n-C16:0) [periplasm] + 0.004439 Phosphatidylglycerol (dihexadec-9-enoyl, n-C16:1) [cytosol] + 0.003805 Phosphatidylglycerol (dihexadec-9-enoyl, n-C16:1) [periplasm] + 0.002288 Phosphatidylglycerol (dioctadec-11-enoyl, n-C18:1) [cytosol] + 0.001961 Phosphatidylglycerol (dioctadec-11-enoyl, n-C18:1) [periplasm] + 0.180021 L-Phenylalanine [cytosol] + 0.000223 Protoheme [cytosol] + 0.214798 L-Proline [cytosol] + 0.03327 Putrescine [cytosol] + 0.000223 Pyridoxal 5'-phosphate [cytosol] + 0.000223 Ubiquinol-8 [cytosol] + 0.000223 Riboflavin [cytosol] + 0.209684 L-Serine [cytosol] + 0.000223 Siroheme [cytosol] + 0.004126 Sulfate [cytosol] + 0.006744 Spermidine [cytosol] + 9.8e-05 Succinyl-CoA [cytosol] + 0.000223 5,6,7,8-Tetrahydrofolate [cytosol] + 0.000223 Thiamine diphosphate [cytosol] + 0.246506 L-Threonine [cytosol] + 0.055234 L-Tryptophan [cytosol] + 0.133993 L-Tyrosine [cytosol] + 5.5e-05 Undecaprenyl diphosphate [cytosol] + 0.140101 UTP [cytosol] + 0.411184 L-Valine [cytosol] + 0.000324 Zinc [cytosol] => 53.95 ADP [cytosol] + 53.95 H+ [cytosol] + 53.9459 Phosphate [cytosol] + 0.749831 Diphosphate [cytosol] | several | - | - | -
BIOMASS_Ec_iJO1366_core_53p95M: E. coli biomass objective function (iJO1366) - core - with 53.95 GAM estimate | 0.000223 10-Formyltetrahydrofolate [cytosol] + 2.6e-05 [2Fe-2S] iron-sulfur cluster [cytosol] + 0.000223 2-Octaprenyl-6-hydroxyphenol [cytosol] + 0.00026 [4Fe-4S] iron-sulfur cluster [cytosol] + 0.513689 L-Alanine [cytosol] + 0.000223 S-Adenosyl-L-methionine [cytosol] + 0.295792 L-Arginine [cytosol] + 0.241055 L-Asparagine [cytosol] + 0.241055 L-Aspartate [cytosol] + 54.1248 ATP [cytosol] + 0.000122 Bis-molybdopterin guanine dinucleotide [cytosol] + 2e-06 Biotin [cytosol] + 0.005205 Calcium [cytosol] + 0.005205 Chloride [cytosol] + 0.000576 CoA [cytosol] + 2.5e-05 Co2+ [cytosol] + 0.133508 CTP [cytosol] + 0.000709 Copper [cytosol] + 0.09158 L-Cysteine [cytosol] + 0.026166 DATP [cytosol] + 0.027017 DCTP [cytosol] + 0.027017 DGTP [cytosol] + 0.026166 DTTP [cytosol] + 0.000223 FAD [cytosol] + 0.006715 Fe2+ [cytosol] + 0.007808 Iron (Fe3+) [cytosol] + 0.26316 L-Glutamine [cytosol] + 0.26316 L-Glutamate [cytosol] + 0.612638 Glycine [cytosol] + 0.215096 GTP [cytosol] + 48.6015 H2O [cytosol] + 0.094738 L-Histidine [cytosol] + 0.290529 L-Isoleucine [cytosol] + 0.195193 Potassium [cytosol] + 0.019456 KDO(2)-lipid IV(A) [extracellular space] + 0.450531 L-Leucine [cytosol] + 0.343161 L-Lysine [cytosol] + 0.153686 L-Methionine [cytosol] + 0.008675 Magnesium [cytosol] + 0.000223 5,10-Methylenetetrahydrofolate [cytosol] + 0.000691 Manganese [cytosol] + 7e-06 Molybdate [cytosol] + 0.013894 Two disacharide linked murein units, pentapeptide crosslinked tetrapeptide (A2pm->D-ala) (middle of chain) [periplasm] + 0.001831 NAD+ [cytosol] + 0.000447 NADP+ [cytosol] + 0.013013 Ammonium [cytosol] + 0.000323 Nickel [cytosol] + 0.017868 Phosphatidylethanolamine (dihexadecanoyl, n-C16:0) [cytosol] + 0.045946 Phosphatidylethanolamine (dihexadecanoyl, n-C16:0) [periplasm] + 0.054154 Phosphatidylethanolamine (dihexadec-9enoyl, n-C16:1) [cytosol] + 0.02106 Phosphatidylethanolamine (dihexadec-9enoyl, n-C16:1) [periplasm] + 0.185265 L-Phenylalanine [cytosol] + 0.000223 Protoheme [cytosol] + 0.221055 L-Proline [cytosol] + 0.000223 Pyridoxal 5'-phosphate [cytosol] + 0.000223 Riboflavin [cytosol] + 0.215792 L-Serine [cytosol] + 0.000223 Siroheme [cytosol] + 0.004338 Sulfate [cytosol] + 0.000223 5,6,7,8-Tetrahydrofolate [cytosol] + 0.000223 Thiamine diphosphate [cytosol] + 0.253687 L-Threonine [cytosol] + 0.056843 L-Tryptophan [cytosol] + 0.137896 L-Tyrosine [cytosol] + 5.5e-05 Undecaprenyl diphosphate [cytosol] + 0.144104 UTP [cytosol] + 0.423162 L-Valine [cytosol] + 0.000341 Zinc [cytosol] => 53.95 ADP [cytosol] + 53.95 H+ [cytosol] + 53.9457 Phosphate [cytosol] + 0.773903 Diphosphate [cytosol] | several | - | - | -
ATPM: ATP maintenance requirement | ATP + H2O => ADP + H+ + Phosphate | cytosol | 3.6.1.5, 3.6.3.34, 3.6.3.20, 3.6.3.53, 3.6.3.8, 3.6.3.32, 3.6.4.12, 3.6.3.48, 3.6.3.40, 3.6.3.9, 3.6.3.23, 3.6.3.22, 3.6.3.54, 3.6.3.1, 3.6.1.8, 3.6.3.29, 3.6.3.17, 3.6.3.50, 3.6.3.39, 3.6.3.19, 3.6.3.4, 3.6.3.35, 3.6.3.16, 3.6.4.4, 3.6.3.37, 3.6.4.8, 3.6.3.31, 3.6.3.6, 3.6.4.5, 3.6.3.52, 3.6.3.2, 3.6.3.14, 3.6.3.51, 3.6.3.25, 3.6.3.38, 3.6.3.33, 3.6.3.43, 3.6.4.10, 3.6.4.13, 3.6.3.3, 3.6.3.10, 3.6.3.24, 3.6.3.44, 3.6.3.15, 3.6.3.5, 3.6.1.3, 3.6.1.15, 3.6.4.2, 3.6.4.3, 3.6.3.42, 3.6.3.11, 3.6.3.28, 3.6.3.30, 3.6.4.1, 3.6.4.11, 3.6.3.47, 3.6.4.6, 3.6.3.36, 3.6.3.21, 3.6.3.12, 3.6.3.18, 3.6.3.26, 3.6.3.27, 3.6.3.7, 3.6.4.9, 3.6.4.7, 3.6.3.46, 3.6.3.41, 3.6.3.49 | - | -
NTP1: Nucleoside-triphosphatase (ATP) | ATP + H2O => ADP + H+ + Phosphate | cytosol | 3.6.1.5, 3.6.3.34, 3.6.3.20, 3.6.3.53, 3.6.3.8, 3.6.3.32, 3.6.4.12, 3.6.3.48, 3.6.3.40, 3.6.3.9, 3.6.3.23, 3.6.3.22, 3.6.3.54, 3.6.3.1, 3.6.1.8, 3.6.3.29, 3.6.3.17, 3.6.3.50, 3.6.3.39, 3.6.3.19, 3.6.3.4, 3.6.3.35, 3.6.3.16, 3.6.4.4, 3.6.3.37, 3.6.4.8, 3.6.3.31, 3.6.3.6, 3.6.4.5, 3.6.3.52, 3.6.3.2, 3.6.3.14, 3.6.3.51, 3.6.3.25, 3.6.3.38, 3.6.3.33, 3.6.3.43, 3.6.4.10, 3.6.4.13, 3.6.3.3, 3.6.3.10, 3.6.3.24, 3.6.3.44, 3.6.3.15, 3.6.3.5, 3.6.1.3, 3.6.1.15, 3.6.4.2, 3.6.4.3, 3.6.3.42, 3.6.3.11, 3.6.3.28, 3.6.3.30, 3.6.4.1, 3.6.4.11, 3.6.3.47, 3.6.4.6, 3.6.3.36, 3.6.3.21, 3.6.3.12, 3.6.3.18, 3.6.3.26, 3.6.3.27, 3.6.3.7, 3.6.4.9, 3.6.4.7, 3.6.3.46, 3.6.3.41, 3.6.3.49 | Y7U_RS03385 or Y7U_RS21655 | -